Organism: Shewanella putrefaciens (strain CN-32 / ATCC BAA-453)

Member: 1,4-alpha-glucan branching enzyme GlgB, gene glgB (Sputcn32_1248), UniProt A4Y4U3, EC 2.4.1.18
  Transfers a segment of a (1->4)-alpha-D-glucan chain to a primary hydroxy group in a similar glucan chain.
  Function: Catalyzes the formation of the alpha-1,6-glucosidic linkages in glycogen by scission of a 1,4-alpha-linked oligosaccharide from growing alpha-1,4-glucan chains and the subsequent attachment of the oligosaccharide to the alpha-1,6 position.
  Evidence for the pathway: by sequence model
Member: Glucose-1-phosphate adenylyltransferase, gene glgC (Sputcn32_1251), UniProt A4Y4U6, EC 2.7.7.27
  alpha-D-glucose 1-phosphate + ATP + H(+) = ADP-alpha-D-glucose + diphosphate [RHEA:12120]
  Evidence for the pathway: by sequence model

Pathway: glycogen biosynthesis (glycan biosynthesis) in Shewanella putrefaciens (strain CN-32 / ATCC BAA-453).
